MIBiG BGC0000695: fortimicin

Organism: Micromonospora olivasterospora (NCBI taxon 1880)
Biosynthetic class: saccharide
Locus: AJ628421.2
Annotation: completeness unknown, quality questionable.

Compounds
- fortimicin: C17H39N5O14S2, 601.1935 Da; SMILES CC([C@@H]1CC[C@H]([C@H](O1)O[C@@H]2[C@H]([C@@H]([C@@H]([C@H]([C@H]2O)N(C)C(=O)CN)OC)O)N)N)N.OS(=O)(=O)O.OS(=O)(=O)O; database ids pubchem:51565

Genes, in cluster order
- CAF31530.1: hypothetical protein
- CAF31531.1: putative transposase. predicted role: other
- forY (CAF31532.1): ForY. predicted role: transport
- forH (CAF31533.1): putative component in exporter complex
- forI (CAF31534.1): putative component in exporter complex. predicted role: transport
- forJ (CAF31535.1): putative component in exporter complex
- forQ (CAF31536.1): putative fortimicin dehydrogenase
- forW (CAF31537.1): cytochrome c-type
- forV (CAF31538.1): putative transmembrane efflux protein
- forM (CAF31539.1): putative (N-acetyl-)hexosaminyltransferase. predicted role: biosynthetic, additional; domains Glycos_transf_1
- forS (CAF31540.1): putative ketocyclitol aminotransferase I and II. predicted role: biosynthetic, additional; domains DegT_DnrJ_EryC1
- forE (CAF31541.1): putative (cyclitol-)dehydrogenase. predicted role: biosynthetic, additional
- forO (CAF31542.1): putative fortimicin O-methyltransferase
- forL2 (CAF31543.1): conserved hypothetical protein; putative fortimicin production protein. predicted role: biosynthetic, additional; domains PF04055, Fer4_12, SPASM
- forD (CAF31544.1): putative N-acetylhexosaminyl deacetylase. predicted role: biosynthetic, additional; domains PIG-L
- forP (CAF31545.1): putative fortimicin 3'-phosphotransferase (biosynthetic). predicted role: other; domains APH
- forB (CAF31546.1): putative fortimicin 6'-aminotransferase. predicted role: biosynthetic, additional; domain order Aminotran_3
- forK (CAF31547.1): fortimicin KL1 C-methyltransferase. predicted role: biosynthetic, additional; domains PF04055
- forZ (CAF31548.1): fortimicin A N-forimidoyltransferase. predicted role: biosynthetic, additional
- forX (CAF31549.1): putative fortimicin production protein. predicted role: biosynthetic, additional
- forG (CAF31550.1): putative myo-inositol 3-dehydrogenase. predicted role: biosynthetic, additional
- forN (CAF31551.1): putative fortimicin N-methyltransferase
- forA (CAF31552.1): putative myo-inositol-3-phosphate phosphatase. predicted role: biosynthetic, additional
- forL (CAF31553.1): putative fortimicin biosynthetic oxidoreductase. predicted role: biosynthetic, additional; domains PF04055, Fer4_12
- fmrR (CAF31554.1): hypothetical protein
- fmrO (CAF31555.1): 16S rRNA methyltransferase. predicted role: resistance
- forT (CAF31556.1): putative fortimicin production protein. predicted role: biosynthetic, additional; domains TP_methylase
- fosG (CAF31557.1): putative fortimicin production protein
- fosF (CAF31558.1): putative fortimicin production protein
- fosE (CAF31559.1): putative fortimicin production protein; unknown ATP/GTP-binding protein. predicted role: biosynthetic, additional; domains Asn_synthase
- fosD (CAF31560.1): possible fortimicin production protein
- fosC (CAF31561.1): possible fortimicin production protein
- fmrP (CAF31562.1): 16S rRNA methyltransferase; fortimicin resistance
- fmrB (CAF31563.1): 16S rRNA methyltransferase. predicted role: resistance
- fosA (CAF31564.1): possible fortimicin production protein
- MolI14.36 (CAF31565.1): conserved hypothetical protein. predicted role: biosynthetic; domains indole_PTase
- MolI14.37 (CAF31566.1): putative tryptophanase. domain order Beta_elim_lyase
- MolJ05.1c_rename1 (CAF31567.1): putative ATP/GTP-binding protein
- MolJ05.1c (CAG38669.1): putative GTPase
- MolJ05.2c (CAG38670.1): conserved hypothetical protein
- MolJ05.3c (CAG38671.1): conserved hypothetical protein
- MolJ05.4c (CAG38672.1): putative signal transduction histidine kinase
- MolJ05.5c (CAG38673.1): putative acetyltransferase

References: PMID 1494349